Curated chemical-gene interactions, Comparative Toxicogenomics Database
Organism: Mus musculus

The compound results in decreased activity of protein:
- Cyp2e1 (PMID 17590492)

Interactions in context:
- NFE2L2 protein affects the reaction [[cafestol co-treated with the compound] results in decreased susceptibility to Acrolein] (PMID 18028974)
- NFE2L2 protein promotes the reaction [[cafestol co-treated with the compound] results in increased expression of NQO1 mRNA] (PMID 18028974)
- [cafestol co-treated with the compound] results in increased expression of NQO1 mRNA (PMID 18028974)
- [cafestol co-treated with the compound] results in increased expression of NQO1 protein (PMID 18028974)

Compound: kahweol (MeSH C053401)
